Organism: Homo sapiens

Components:
- HAT1 (Histone acetyltransferase type B catalytic subunit, UniProt O14929)
- RBBP7 (Histone-binding protein RBBP7, UniProt Q16576)

EC: 2.3.1.48
Rhea reactions: RHEA:45948, RHEA:21992
Evidence: biological system reconstruction evidence based on inference from background scientific knowledge used in manual assertion (ECO:0005547)
References: PMID 27231488, PMID 9427644, PMID 22615379, PMID 18483215, PMID 24459728, PMID 10839822

Complex: Cytoplasmic histone acetyltransferase type B, HAT1 complex
Complex Portal accession: CPX-26584
Also called: Type B HAT complex; HAT1- Rbap46 complex; HAT-B complex; HAT1-HAT2 acetyltransferase complex; HAT core complex

Type B histone acetyltransferase (HAT-B) complex capable of acetylating both free histones and nucleosomes by transferring an acetyl group from acetyl coenzyme A (CHEBI:15351) to acetyllysine (CHEBI:17752). Required for chromatin assembly following DNA replication. Complex primarily acetylates Lys-12 of histone H4 (H4K12). Additionally, HAT1 can also acetylate H4K5 while RBBP7 has been shown to increase the catalytic activity of the HAT complex's activity as well as its specificity for H4K12. Located primarily in the cytoplasm and thought to play more of a house-keeping role, the complex is responsible for acetylating newly synthesized histones H3, H4 prior to their assembly into nucleosome. In addition to the complex's catalytic activity, its association with histones H4 (P62805) and H3 (P68431) is thought to extend to a role in nuclear import of these histones and their subsequent delivery to chromatin assembly factors.

Properties: The core HAT1 complex's association with a histone chaperone (RBBP7) is thought to be a conserved feature of type B HATs. RBBP7 binding to HAT1 is thought to cause a conformation change of the beta14-alpha7 loop, drawing the catalytic residues closer to the epsilon-amino group of H4K12. This is thought to enhance HAT1's catalytic activity moving H4K12's side-chain closer to the acetyl group of the cofactor.

Gene Ontology: histone H4K12 acetyltransferase activity (GO:0043997); histone acetyltransferase complex (GO:0000123); cytoplasm (GO:0005737)